Pathway figure: Unraveling virus-induced lymphomagenesis
Paper: Unraveling virus-induced lymphomagenesis. Chris Boshoff. J Clin Invest. 2011 Mar 1;121(3):838-841. PMC3046640, F1
Automatic matches of the figure's words to Homo sapiens gene names (unchecked): CD8B, CD4, POMGNT1, CD8A, TRB

Caption: (A) EBV is amplified by permissive epithelial cells (lytic infection) and infects mucosal naive B cells. The viral default pathway in B cells is latent infection, where EBV persists as an episome (red circle). A minority of infected B cells are transformed (TrB). In infectious mononucleosis, a significant expansion of transformed lymphoblastoid cells occurs. Anti-EBV antigen CD4+ and CD8+ T cells control the proliferation of transformed cells. EBV persists in B lymphocytes, as part of the long-lived memory B cell pool (MeB). (B) Early events during KSHV infection are less established. It is uncertain whether B cells become infected after amplification of KSHV in epithelium. Data presented in this issue suggest that KSHV induces significant spontaneous lytic replication ex vivo in tonsillar-derived B cells (). This lytic infection is suppressed when infected B cells come in contact with activated CD4+ T cells. The suppression of spontaneous viral lytic cycle entry in B cells is MHC unrestricted and not dependent on killing of target cells. New data also suggest that the primary target for KSHV in tonsillar explants could be IgM+ memory B cells (). The majority of KSHV latent infected B cells after exposure of tonsillar explants to virus express IgMλ. KSHV induces plasmablastic differentiation of these IgMλ+ cells. An enrichment of IgMλ-expressing plasmablasts also occurs in inducible vFLIP knockin mice, targeting vFLIP to different stages of B cell proliferation (). Such IgMλ+ infected plasmablasts are thought to cause KSHV-related MCD. Lytic infected cells are indicated by disrupted nuclear membranes.
